Glycine biosynthesis in Methylobacillus flagellatus (strain ATCC 51484 / DSM 6875 / VKM B-1610 / KT)

Class: Amino-acid biosynthesis

Sub-pathway: glycine from L-serine
Step 1 of 1: Serine hydroxymethyltransferase, gene glyA (Mfla_1917), UniProt Q1H003, EC 2.1.2.1
  (6R)-5,10-methylene-5,6,7,8-tetrahydrofolate + glycine + H2O = (6S)-5,6,7,8-tetrahydrofolate + L-serine [RHEA:15481]
  Cofactors: pyridoxal 5'-phosphate
  Location: Cytoplasm
  Evidence for the pathway: by sequence model
